# HMGB2 (high mobility group box 2)

Organism: Homo sapiens
Source: OmniPath curated transcription factor targets

Targets, with the resources that list them (2):
- GFI1B (growth factor independent 1B transcriptional repressor): CollecTRI, ExTRI, SIGNOR, TRRUST; PMID 19965638
- TNF (tumor necrosis factor): CollecTRI, CytReg, ExTRI, TRRUST; PMID 18218727
